Relations of Homo sapiens KLHL5 in Comparative Toxicogenomics Database, through Pathway Commons
This database curates links between chemicals and genes. Its gene-to-gene pairs are inferred by rule, often only because both genes are linked to the same chemical, so the cited papers may not show a direct effect.

KLHL5 has its expression controlled by NOG [PMID 27188386].
KLHL5 is affected by 2,3,7,8-tetrachlorodibenzodioxine [PMID 21632981]; 5-aza-2'-deoxycytidine [PMID 23300844]; 8-Br-cAMP [PMID 22079614]; CGP 52608 [PMID 28238834]; Copper [PMID 24690739]; Enterolactone [PMID 19167446]; Resveratrol [PMID 23557933]; aristolochic acid A [PMID 33212167]; benzo[a]pyrene [PMID 21569818, 21632981, 30157460]; benzo[e]pyrene [PMID 30157460]; calcitriol [PMID 16002434]; carbamazepine [PMID 25979313]; cisplatin [PMID 23300844, 27594783]; coumestrol [PMID 19167446]; crocidolite asbestos [PMID 29279043, 29523930]; cyclosporin A [PMID 25562108, 27989131]; dicrotophos [PMID 28302478]; disulfiram [PMID 24690739]; dorsomorphin [PMID 27188386]; doxorubicin [PMID 29803840]; entinostat [PMID 27188386]; ethyl methanesulfonate [PMID 23649840]; hydrogen peroxide [PMID 20044591]; lead(0) [PMID 28903495]; leflunomide [PMID 28988120].
KLHL5 is affected by mercury dibromide [PMID 27188386]; methapyrilene [PMID 30157460]; methyl methanesulfonate [PMID 23649840, 26011545]; methylmercury chloride [PMID 28001369]; p-chloromercuribenzoic acid [PMID 27188386]; paracetamol [PMID 21420995, 26497421, 33387578]; perfluorononanoic acid [PMID 32588087]; phenylmercury acetate [PMID 26272509, 27188386]; potassium chromate [PMID 22714537]; quercetin [PMID 21632981]; sodium arsenite [PMID 34032870]; temozolomide [PMID 31758290]; troglitazone [PMID 19140230]; urethane [PMID 28818685]; valproic acid [PMID 19101580, 21427059, 23179753, 25192806, 25979313, 27188386]; vorinostat [PMID 27188386].
KLHL5 is in a complex with RORA.